Scheme illustrating the signaling pathways and transcription factors contributing to SND1 promoter activation
Insights Into SND1 Oncogene Promoter Regulation. Begoña Ochoa, et al. Front Oncol. 2018;8:606. PMC6297716, F4

Scheme illustrating the signaling pathways and transcription factors contributing to SND1 promoter activation. SND1 is transcriptionally upregulated by several stress settings, including TGF/Smads pathway through Smad2/3 binding, NF-κB-mediated inflammation, SREBP activation concomitant to cholesterol depletion and ATF6/XBP1-mediated endoplasmic reticulum stress.

Text mining of the figure suggests these Homo sapiens genes: SP1, SND1, XBP1, ATF6
